HCLS1: pathway-derived functional interactions
Reactome functional interaction network. Organism: Homo sapiens.

- HCLS1 is acted on by [activation] FCER1A, FCER1G, IGHE, LYN, MS4A2, SYK.
- HCLS1 is acted on by [expression control] CEBPB, EP300, FOS, JUN, JUND, MAX.